# (Gal)2 (GlcNAc)5 (LFuc)2 (Man)3
KEGG glycan G11979

[Properties]
  Mass: 2137
  Composition: (Gal)2 (GlcNAc)5 (LFuc)2 (Man)3

[Cross-references]
  CCSD
  GlyTouCan: G56271ML
  JCGGDB: JCGG-STR015775
